PTPN6: innate immunity interactions
Curated in InnateDB. Organism: Homo sapiens.

KIR2DL1 forms a complex with PTPN6 and PTPN11 (complex assembly). anti tag coimmunoprecipitation, T cell, PMID 18574028
KIR3DL1 physically associates with PTPN6 (physical association). anti bait coimmunoprecipitation, natural killer cell, lyphoma cell line, PMID 15187115
MS4A2 physically associates with PTPN6 (physical association). coimmunoprecipitation, basophilic leukemia cell line, PMID 9379041
PTPN6 dephosphorylates FCER1G (dephosphorylation reaction; PTPN6 as enzyme, FCER1G as enzyme target). phosphatase assay, basophilic leukemia cell line, PMID 9379041
PTPN6 dephosphorylates MS4A2 (dephosphorylation reaction; PTPN6 as enzyme, MS4A2 as enzyme target). phosphatase assay, basophilic leukemia cell line, PMID 9379041
PTPN6 physically associates with NFAT5 (physical association). anti tag coimmunoprecipitation, epithelial cell, embryonic kidney cell line, PMID 20351292
Phosphorylated Cd28 physically associates with PTPN6 (physical association). pull down, T cell, T-lymphocyte cell line, PMID 9256472
Phosphorylated Ctla4 physically associates with PTPN6 (physical association; Ctla4 DNA). pull down, T cell, T-lymphocyte cell line, PMID 9256472